A biochemical reaction

Equation:
(S)-Malate + Oxygen <=> Oxaloacetate + Hydrogen peroxide

Compounds:
Oxygen (C00007, O2)
Hydrogen peroxide (C00027, H2O2)
Oxaloacetate (C00036, C4H4O5)
(S)-Malate (C00149, C4H6O5)

Substrate-product pairs:
Oxaloacetate / (S)-Malate (RC00031)
Oxygen / Hydrogen peroxide (RC02755)

Name of this reaction: (S)-malate:oxygen oxidoreductase
KEGG reaction R00360

Enzymes:
1.1.99.17 Transferred to (EC 1.1.5.4)

Orthologs:
malate dehydrogenase (quinone) (mqo, K00116): E. coli mqo
